L-Methionine exchange in an organism that the file does not name
Subsystem of OptFlux repository model iAK692, a genome-scale metabolic model of an organism that the file does not name. It holds 2 reactions.

1. L-methionine transport via diffusion (extracellular to periplasm) (METtex)
   L-methionine [cytosol] -> L-methionine [extra_organism]

Boundary reactions, extra_organism, leaves the system: L-methionine.